Reaction: NADP+ + Glycolate <-> H+ + NADPH + Glyoxylate (SABIO-RK)

Arabidopsis thaliana: glyoxylate reductase (NADP+) (EC 1.1.1.79), GLYR2 (F4I907). Source: Identification and characterization of a plastid-localized Arabidopsis glyoxylate reductase isoform: comparison with a cytosolic isoform and implications for cellular redox homeostasis and aldehyde detoxification (PMID 18495639).
  - H+ + Glyoxylate + NADPH => Glycolate + NADP+; tissue leaf; rate law Michaelis-Menten; recombinant; pH 7.6, 30 °C; concentration(Glyoxylate) 0 to 5e-05 M, Km(Glyoxylate) 3.4e-05 ± 3e-06 M, Vmax 0.0006767 ± 0.000145 mol s^-1 g^-1, concentration(unknown compound) 3.76e-08 M, concentration(NADPH) 5e-05 M, kcat 22.5 ± 4.8 s^-1, kcat/Km(Glyoxylate) 6.6e+05 ± 1.3e+05 M^-1 s^-1
  - Glyoxylate + NADPH + H+ => NADP+ + Glycolate; tissue leaf; rate law Michaelis-Menten; recombinant; pH 7.6, 30 °C; concentration(Glyoxylate) 5e-05 M, concentration(NADPH) 0 to 5e-05 M, Km(NADPH) 1.4e-06 ± 2e-07 M, Vmax 0.0003833 ± 3.667e-05 mol s^-1 g^-1, kcat/Km(NADPH) 8.55e+06 ± 9.6e+05 M^-1 s^-1, concentration(unknown compound) 3.76e-08 M, kcat 12 ± 0.8 s^-1
Escherichia coli: glyoxylate reductase (NADP+) (EC 1.1.1.79).
  - NADPH + H+ + Glyoxylate => NADP+ + Glycolate; rate law Michaelis-Menten; recombinant; pH 7, 25 °C; concentration(NADPH) 0.00025 M, Km(Glyoxylate) 0.0006 M, kcat/Km(Glyoxylate) 1.2e+05 M^-1 s^-1, kcat 70.6 s^-1, Vmax 0.002 mol s^-1 g^-1, concentration(Glyoxylate) 0.0002 to 0.02 M
  - H+ + Glyoxylate + NADPH => Glycolate + NADP+; rate law Michaelis-Menten; recombinant; pH 7.5; kcat 203 s^-1, concentration(NADPH) 0.00025 M, Km(Glyoxylate) 0.0066 M, kcat/Km(Glyoxylate) 3e+04 M^-1 s^-1, concentration(Glyoxylate) 0.0002 to 0.02 M, Vmax 0.00575 mol s^-1 g^-1
Rattus norvegicus: glyoxylate reductase (NADP+) (EC 1.1.1.79), Grhpr (B0BN46). Source: Coenzyme specificity of mammalian liver D-glycerate dehydrogenase (PMID 2689175).
  - H+ + NADPH + Glyoxylate => NADP+ + Glycolate; tissue liver; Vmax 2.167e-05 mol s^-1 g^-1, concentration(Glyoxylate) 0.0001 M, Km(NADPH)  to 4e-07 M
Saccharomyces cerevisiae: glyoxylate reductase (NADP+) (EC 1.1.1.79).
  - H+ + NADPH + Glyoxylate => Glycolate + NADP+; pH 7, 25 °C; concentration(NADPH) 0.0001 M, concentration(Glyoxylate) 0 to 0.025 M, Km(Glyoxylate) 0.016 M
  - H+ + NADPH + Glyoxylate => NADP+ + Glycolate; pH 7, 25 °C; concentration(Glyoxylate) 0.05 M, concentration(NADPH) 0 to 0.0001 M, Km(NADPH) 5.7e-06 M
  - Glyoxylate + H+ + NADPH => Glycolate + NADP+; rate law Michaelis-Menten; pH 7, 25 °C; Km(Glyoxylate) 0.013 M, concentration(Glyoxylate) 0 to 0.025 M, concentration(NADPH) 6.4e-05 M
  - NADPH + Glyoxylate + H+ => Glycolate + NADP+; rate law Michaelis-Menten; pH 7, 25 °C; Km(NADPH) 4e-06 M, concentration(Glyoxylate) 0.025 M, concentration(NADPH) 0 to 6.4e-05 M
Saccharomyces cerevisiae: glyoxylate reductase (NADP+) (EC 1.1.1.79). Source: Purification and enzymatic properties of glyoxylate reductase II from baker's yeast (PMID 6993451).
  - Glyoxylate + H+ + NADPH => Glycolate + NADP+; inhibited by Sulfate
  values for wildtype isoenzyme II, pH 7.0, 25.0 °C: Km(Glyoxylate) 0.016 M, Km(NADPH) 5.7e-06 M
Spinacia oleracea: glyoxylate reductase (NADP+) (EC 1.1.1.79).
  - Glyoxylate + NADPH + H+ => NADP+ + Glycolate; pH 7.1, 25 °C; Km(Glyoxylate) 8.5e-05 M, concentration(NADPH) 0.0002 M, concentration(Glyoxylate) 5e-05 to 0.001 M
  - Glyoxylate + H+ + NADPH => Glycolate + NADP+; pH 7.1, 25 °C; concentration(NADPH) 0 to 0.0002 M, concentration(Glyoxylate) 0.0025 M, Km(NADPH) 3e-06 M
  - Glyoxylate + H+ + NADPH => Glycolate + NADP+; pH 7.1, 22 °C; concentration(NADPH) 0.0002 M, Vmax 3e-05 katal g^-1, Km(Glyoxylate) 0.00015 M, concentration(Glyoxylate) 0.0002 to 0.02 M
Zea mays: glyoxylate reductase (EC 1.1.1.26). Source: Identification of hydroxypyruvate and glyoxylate reductases in maize leaves (PMID 16667010).
  - H+ + NADPH + Glyoxylate => NADP+ + Glycolate; tissue leaf; pH 7.1, 22 °C; concentration(NADPH) 0.0002 M, concentration(Glyoxylate) 0.0002 to 0.02 M, Vmax 1.06e-06 katal g^-1, Km(Glyoxylate) 0.0004 M
Zea mays: glyoxylate reductase (NADP+) (EC 1.1.1.79).
  - Glyoxylate + NADPH + H+ => Glycolate + NADP+; rate law Substrate inhibition; pH 7.1, 22 °C; Ki(Glyoxylate) 0.018 M, concentration(NADPH) 0.0002 M, concentration(Glyoxylate) 0.0002 to 0.02 M, Vmax 1.552e-05 katal g^-1, Km(Glyoxylate) 0.0012 M